Organism: Saccharomyces cerevisiae S288c
Source: YEASTRACT+
Targets: 284 genes: 0 with DNA binding evidence, 284 with expression evidence, 0 with both
Sign: positive means that the factor raises the gene's expression

Microarray analysis - wt vs TF overexpression (indirect evidence; Chua 2006, PMID 16880382). Condition: Cells grown in selective medium supplemented with 2% raffinose before induction with 2% galactose for 3 h. Genes positively regulated (113):
BMT2, ENP1, CIT2, BUD23, RSA4, TRM3, TSR1, PUS9, SNQ2, ATC1, YDR222W, HEM1, HPT1, TRS31, HOM3, ICL1, MOT2, SSA4, PMD1, CAK1, HSP12, RRT5, YFR057W, LYS5, LEU1,
PDC6, RRP46, ZPR1, CIC1, YHR054C, MED6, TRA1, SUC2, MCM10, GPP1, OPT1, UTP10, HIT1, RPA12, JJJ3, DPH2, OAC1, DHR2, MAK11, MET14, YSR3, TRM2, PTR2, BAS1, MHT1,
SSA2, CMS1, RFU1, REA1, EMG1, NCW2, YLR278C, FKS1, ARC18, RIF2, GAB1, CTK3, RAD10, TDA9, PSP2, BUB2, RTP1, HSC82, UPA2, RPC31, AAH1, SUN4, AQR1, YDJ1, YNL046W,
SIW14, EFM6, RLP7, DBP6, RRP40, YGK3, SHR5, ARG1, RCL1, YOR008C-A, TIR4, HSP10, RSB1, LEU9, RPO31, YTM1, CPA1, KRE5, TEA1, RPA190, VTS1, DIM1, HSP82, NEW1, NIP7,
SSE1, RPA135, MRD1, NOC4, SMX3, OPT2, CYC3, SSA1, YBL081W, OLA1, UBP14, TAT1, AAP1

Microarray analysis - wt vs TF overexpression (indirect evidence; Chua 2006, PMID 16880382). Condition: Cells grown in selective medium supplemented with 2% raffinose before induction with 2% galactose for 3 h. Genes negatively regulated (171):
SAF1, HAB1, SUL1, PHO89, COS2, HMLALPHA2, MRC1, SPS22, ATG22, PGS1, MATALPHA2, KIN82, HMRA2, SOR2, AIM6, CDC13, CDC36, YDL124W, TMA17, MBP1, MRP10, RTK1, TPS2, RAD55, PEX7,
NGG1, MGP12, SEM1, ESF1, IAT4, NCB2, DIT1, DYN2, MFA1, QCR7, FDC1, YEL073C, SIT1, CIN8, SOM1, URA3, PMP2, UBC8, GLC3, GPA2, CHZ1, CAJ1, PIC2, PET117, MAG1,
FTR1, COS4, AGX1, SMX2, BLM10, LOC1, GSY1, RPL29, VEL1, KEX1, ITC1, SRM1, YGL081W, STF2, SEC9, YGR045C, SCM4, ROM1, SMI1, PHB2, YHB1, PEX21, RIM4, AIM17, VMA10,
DOG2, MSR1, CRP1, SPO16, KEL1, SOA1, OM45, COX5B, PFK26, SDS3, RGI2, EMA17, VID28, YIR043C, YIR044C, RPL39, ASG7, INO1, BNA1, STE18, SOD1, COS5, COS9, FAT3, SRP21,
APE1, HOT13, RRP14, GLG1, GEX2, COX17, YLR125W, NHA1, GID11, PCD1, RNH203, YLR177W, TFS1, COA4, RSO55, RPS30A, PEX30, TMA10, SPO77, RPL31B, BLS1, LSM3, COS3, FAR3, PGM2,
MED11, CEP3, CUS1, HOR7, COX7, MRPL33, COS1, ATX1, YTP1, PBR1, MDG1, EAF7, YNL134C, FYV6, DCP2, AVT4, PBI2, RSM19, BRE5, ENB1, YOL153C, ATP19, MDM38, TOP1, DCS2,
RPS30B, AIM41, ABP140, TPO4, HSP33, HSP32, RPL36B, YPL247C, USV1, MRPS16, ATP20, MRL1, NUT2, ATG13, BDH1, ATG8, ACH1, NRG2, YJL068C, CHM7, GIP2

Regulon: RSC30 regulon
Systematic name: YHR056C
Product: Rsc30p
